Organism: Homo sapiens

Receptors in cell-cell communication lists:
1. FZD 1-10: listed by Kirouac 2010

Ligand: wingless-type MMTV integration site family, member 11 (WNT11)